Bioactivities and mechanisms of natural medicines in the management of pulmonary arterial hypertension
Bioactivities and mechanisms of natural medicines in the management of pulmonary arterial hypertension. Zhijie Yu, et al. Chin Med. 2022;17:13. PMC8760698, F5

Mechanisms of natural medicines for PAH treatment. The green box represented the modulatory effects of natural medicines for PAH in signalling pathway. The white box indicated that the confirmed pathways, proteins and phenomenon could trigger PAH. For example, the natural medicines downregulated HIF-1α pathway to inhibit oxidation stress response against PAH. Upregulation of BMPR2/Smad by natural medicines could reverse that the low expression of BMPR2 induced development of PAH. Evidently, the NO related pathways influenced the balance of ET-1 and NO for promoting PAH. The inflammation signalling pathways in PAH mainly refered to p38 MAPK, ERK MAPK, NF-κB p65, NLRP3, HMGB1 pathways. The PPARγ/PI3K/AKT, TGF-β-Smad3, PI3K/Akt/mTOR et al. signalling pathways regulated the proliferation of vascular cell in PAH. Moreover, the related signalling pathways of migration, apoptosis, and autophagy also were testified in PAH. Thus, the modulatory effects on specific pathways of natural medicines for PAH were clearly showed in the figure

Text mining of the figure suggests these Homo sapiens genes: SMAD3, MTOR, EIF2A, PDGFRB, BCL2, PAH, NLRP3, HMGB1
